MNXR120645: UDP-N-acetylbacillosamine transaminase

Reaction: UDP-4-amino-4,6-dideoxy-N-acetyl-beta-L-idosamine (MNXM1100673) + 2-oxoglutarate (MNXM1368744) = UDP-2-acetamido-2,6-dideoxy-beta-L-arabino-hex-4-ulose (MNXM1784) + H(+) (MNXM1) + L-glutamate (MNXM741173)
Mass and charge balanced.
Compounds:
- UDP-4-amino-4,6-dideoxy-N-acetyl-beta-L-idosamine (MNXM1100673; keggC:C22276), C17H28N4O15P2, charge 0, SMILES CC(=O)N[C@H]1[C@@H](OP(=O)(O)OP(=O)(O)OC[C@H]2O[C@@H](N3C=CC(=O)NC3=O)[C@H](O)[C@@H]2O)O[C@@H](C)[C@@H](N)[C@@H]1O
- 2-oxoglutarate (MNXM1368744; chebi:16810), C5H4O5, charge -2, SMILES O=C([O-])CCC(=O)C(=O)[O-]
- UDP-2-acetamido-2,6-dideoxy-beta-L-arabino-hex-4-ulose (MNXM1784; chebi:60101), C17H23N3O16P2, charge -2, SMILES CC(=O)N[C@H]1[C@@H](OP(=O)([O-])OP(=O)([O-])OC[C@H]2O[C@@H](N3C=CC(=O)NC3=O)[C@H](O)[C@@H]2O)O[C@@H](C)C(=O)[C@@H]1O
- H(+) (MNXM1; mnx:PROTON), H, charge 1, SMILES [H+]
- L-glutamate (MNXM741173; chebi:29985), C5H8NO4, charge -1, SMILES [NH3+][C@@H](CCC(=O)[O-])C(=O)[O-]
EC numbers: 2.6.1.-; 2.6.1.34 (UDP-N-acetylbacillosamine transaminase)

The same reaction in each source database:
- KEGG R12606: UDP-2-acetamido-2,6-dideoxy-beta-L-arabino-hexos-4-ulose + L-Glutamate <=> UDP-4-amino-4,6-dideoxy-N-acetyl-beta-L-idosamine + 2-Oxoglutarate
- MetaCyc RXN-17082: UDP-4-amino-4,6-dideoxy-N-acetyl-beta-L-idosamine + 2-oxoglutarate <=> UDP-2-acetamido-2,6-dideoxy-beta-L-arabino-hex-4-ulose + L-glutamate
- ModelSEED rxn48067: 2-Oxoglutarate + UDP-2-amino-4-acetamido-2,4,6-trideoxy-beta-L-idopyranose = L-Glutamate + UDP-2-acetamido-2,6-dideoxy-beta-L-arabino-hexos-4-ulose
